Regulator: NFKB2 (nuclear factor kappa B subunit 2)
Organism: Homo sapiens
Source: CollecTRI2 (part 1 of 7)
Regulator class: DNA-binding transcription factor
Content: signed links from curated resources and from text mining of abstracts (ExTRI2); counts in brackets are statements of an increase or a decrease

Activated targets (1741):
- CDK4: ExTRI2 (10 up, 1 down); PMID 24296733, 15699216, 36254600, 27668411, 34017419, 23559092, 28127258, 35049931 and 5 more
- ADH1A: ExTRI2; PMID 37806378
- ASPRV1: ExTRI2 (2 up, 0 down); PMID 29352261
- ZEB1: ExTRI2 (15 up, 3 down); PMID 23318438, 26045995, 30561520, 37737908, 30727918, 23185316, 31818638, 21389093 and 11 more
- RIPK2: ExTRI2 (6 up, 0 down); PMID 23918989, 19693652, 37914353, 32561685, 11551959
- GFRA1: ExTRI2 (2 up, 0 down); PMID 27754745, 19188437
- SMYD2: ExTRI2; PMID 29487338
- EGFR: ExTRI2, TFactS, NTNU Curated (24 up, 0 down); PMID 12469217, 27573547, 20410275, 32881844, 26895469, 31841993, 15115657, 15177893 and 20 more
- ORM1: ExTRI2, TFactS (2 up, 0 down); PMID 25264156, 31930291
- TRPV1: ExTRI2 (5 up, 0 down); PMID 30205521, 37269788, 32388008
- SERPINF1: ExTRI2 (2 up, 0 down); PMID 36555293, 29897812
- TRIM47 (tripartite motif containing 47): ExTRI2; PMID 34433666
- S100A11: ExTRI2 (3 up, 1 down); PMID 37879212, 31430050, 30662594, 37655336
- WNK1: ExTRI2; PMID 35272484
- PRAP1: ExTRI2 (19 up, 2 down); PMID 18478929, 28323005, 18397859, 21383699, 24340014, 19165610, 20052673, 29107105 and 11 more
- GSS: ExTRI2 (4 up, 0 down); PMID 22075492, 30326393, 23318928, 22244891
- POU3F1: ExTRI2; PMID 12514737
- IGFBP2 (insulin like growth factor binding protein 2): ExTRI2 (5 up, 0 down); PMID 9990287, 22869145
- ADAM9: ExTRI2; PMID 32210761
- PTGER3: ExTRI2 (2 up, 0 down); PMID 25333975, 36900191
- CD48: ExTRI2; PMID 7815555
- TIRAP: ExTRI2; PMID 35634951
- BMP2: ExTRI2 (48 up, 0 down); PMID 12759356, 19140318, 23928875, 15851600, 18942118, 26308798, 21325271, 24810405 and 22 more
- PRKCA: ExTRI2 (3 up, 0 down); PMID 30450849, 15914563, 25520937, 24730061, 22214923
- MVP: ExTRI2 (2 up, 0 down); PMID 22318991, 31044552
- PRPF40A: ExTRI2; PMID 9794404
- FGB: ExTRI2 (3 up, 0 down); PMID 15530472, 17189875, 25265579
- GATA3: ExTRI2 (8 up, 0 down); PMID 20660789, 20937549, 11135577, 32461377, 28842936, 19686049, 23184953, 15039422 and 3 more
- IER3: ExTRI2 (10 up, 1 down); PMID 11244505, 12360408, 12586626, 27063893, 11934837, 14592999, 12356731, 9781666 and 8 more
- SLC8A1: ExTRI2 (5 up, 0 down); PMID 28813704, 22610174, 34131438, 23224876, 19164785, 21858195
- CD14: ExTRI2 (9 up, 0 down); PMID 18180316, 34829669, 20092898, 23152895, 18703421, 11460313, 12482856, 25481858
- PLK3: ExTRI2 (2 up, 0 down); PMID 15671037
- CSH1: ExTRI2; PMID 25150190
- TNFSF11: ExTRI2 (36 up, 1 down); PMID 33114380, 22034096, 30711250, 19728335, 31579816, 26191332, 34358809, 26207027 and 28 more
- MAT2A: ExTRI2 (8 up, 0 down); PMID 30926424, 21247894, 14530285, 26418898, 21406062
- EGF (epidermal growth factor): ExTRI2 (2 up, 0 down); PMID 20035721, 37015904, 36343453
- KLRC1: ExTRI2 (2 up, 0 down); PMID 35246156
- ALOX15: ExTRI2 (2 up, 0 down); PMID 27594770, 11225735
- PRMT7: ExTRI2; PMID 35288557
- NKX2-1: ExTRI2; PMID 30186235
- PECAM1: ExTRI2 (6 up, 3 down); PMID 18393821, 10640752, 16565384, 32724121, 21378024, 24522113, 11891271, 26667450 and 5 more
- USP38: ExTRI2; PMID 37953295
- VEGFB: ExTRI2; PMID 36184517
- HLA-F (major histocompatibility complex, class I, F): ExTRI2 (6 up, 0 down); PMID 25461528, 11137213
- MYOZ2 (myozenin 2): ExTRI2; PMID 17341303
- IL18BP: ExTRI2; PMID 20131228
- MIR215 (microRNA 215): ExTRI2 (3 up, 0 down); PMID 31042008, 34249905
- LYN: ExTRI2; PMID 15501956
- EFNA1: ExTRI2 (2 up, 0 down); PMID 12213581, 11278471
- TXN: ExTRI2 (3 up, 2 down); PMID 10516220, 15581626
- PTHLH: ExTRI2 (4 up, 0 down); PMID 22451941, 17554373, 23577181, 27040945, 15450387, 18089816
- MS4A1: ExTRI2; PMID 26283682, 32482755
- ASPH (aspartate beta-hydroxylase): ExTRI2; PMID 15798210
- MIR487A: ExTRI2; PMID 27019625
- ACOD1: ExTRI2 (3 up, 0 down); PMID 35586249, 32601305, 37115931
- L1CAM: ExTRI2; PMID 35473609
- SNAI2: ExTRI2 (20 up, 5 down); PMID 30727918, 34885061, 33311454, 28107418, 24894673, 34445544, 20509143, 30561520 and 16 more
- AQP1: ExTRI2 (4 up, 1 down); PMID 35458572, 24028651, 29301341
- DUSP1: ExTRI2 (5 up, 3 down); PMID 18508759, 22178882, 31376731, 22171160, 22330073, 21718312, 19553005, 23637839 and 1 more
- TAGLN2: ExTRI2; PMID 28821818
- TIAM1: ExTRI2; PMID 29067109
- NUAK2: ExTRI2; PMID 15345718
- FSTL1: ExTRI2 (2 up, 0 down); PMID 19109154, 23989979
- ANGPT1: ExTRI2 (2 up, 0 down); PMID 15694363, 22508858
- ACP3: ExTRI2 (2 up, 0 down); PMID 15240830, 23698773
- ACSL3: ExTRI2; PMID 37920878
- ENTPD1: ExTRI2; PMID 26549640
- HSPA2: ExTRI2; PMID 20643136
- HSP90B1: ExTRI2 (4 up, 0 down); PMID 25803899, 23776506, 18273841
- CAST: ExTRI2 (6 up, 0 down); PMID 22288381, 23773963
- SKP2 (S-phase kinase associated protein 2): ExTRI2, NTNU Curated (2 up, 0 down); PMID 20513428, 16902410, 24115035, 21980125
- MIR33A: ExTRI2; PMID 29653102
- IL36G: ExTRI2 (3 up, 0 down); PMID 36040155, 33491092, 37545106
- SPINK1: ExTRI2; PMID 30333494
- ELK1: ExTRI2 (5 up, 0 down); PMID 15314185, 17724016, 20554912, 18752500, 25004251
- IL22RA1: ExTRI2; PMID 21286373
- NFKBIZ: ExTRI2 (26 up, 1 down); PMID 12831461, 25876660, 30614571, 12565889, 30224457, 26711529, 15522867, 29938836 and 20 more
- NLRC5 (NLR family CARD domain containing 5): ExTRI2 (3 up, 0 down); PMID 37738976, 25820389, 25919455
- LCN2: ExTRI2 (62 up, 2 down); PMID 27222093, 29861174, 19951994, 30856602, 24049731, 15536164, 32712458, 21649922 and 40 more
- ABCC8 (ATP binding cassette subfamily C member 8): ExTRI2 (2 up, 0 down); PMID 37848729, 29617457
- IDO1: ExTRI2 (46 up, 5 down); PMID 19693771, 35174623, 17483297, 25063873, 28077028, 32606966, 24696473, 25003339 and 32 more
- WNT2: ExTRI2; PMID 37528793
- ITGB2: ExTRI2 (2 up, 0 down); PMID 9024987, 36210579
- CRYZ: ExTRI2 (2 up, 0 down); PMID 15548947
- IL31: ExTRI2 (3 up, 1 down); PMID 24943220, 32197229, 30423602, 30987029
- TRIM52: ExTRI2; PMID 29089476
- TRAP1: ExTRI2; PMID 9799101
- NOD2: ExTRI2 (20 up, 0 down); PMID 20436512, 12194982, 25917637, 18092345, 35652821, 16757890, 25705128, 19260860 and 8 more
- CREB1: ExTRI2 (7 up, 2 down); PMID 10585438, 29083535, 29104484, 11988318, 26635523, 23407882, 12471138
- MSX2: ExTRI2 (4 up, 0 down); PMID 20004646, 20440096
- NLRP3: ExTRI2 (120 up, 14 down); PMID 22569257, 33019975, 36133743, 22295065, 26968633, 36974722, 23880858, 32582954 and 126 more
- SYT17: ExTRI2; PMID 31296663
- NFKBIA: ExTRI2 (121 up, 43 down); PMID 10454561, 20696914, 11752219, 14585967, 8096091, 12393461, 8460169, 21734074 and 194 more
- SLURP1: ExTRI2; PMID 28494644
- G3BP1: ExTRI2; PMID 22447108
- IL12A (interleukin 12A): ExTRI2, CytReg (7 up, 0 down); PMID 17982049, 17196658, 19185846, 15871905, 30508357, 12757742, 17892401, 15652234 and 1 more
- IL7R (interleukin 7 receptor): ExTRI2 (8 up, 0 down); PMID 27821177, 24550492, 24799710, 15722553, 37368952
- TRPC6 (transient receptor potential cation channel subfamily C member 6): ExTRI2 (12 up, 3 down); PMID 23525112, 27960162, 19546355, 28458019, 21220918, 31281825
- IL15RA: ExTRI2 (6 up, 0 down); PMID 12023365, 11160322, 20511707, 31078730, 30068596
- SELP: ExTRI2, TRRUST, DoRothEA_A (3 up, 0 down); PMID 7559449
- CH25H (cholesterol 25-hydroxylase): ExTRI2 (2 up, 0 down); PMID 34551004, 31083674
- NTN1: ExTRI2 (11 up, 0 down); PMID 18692059, 20305387, 25824964, 19721007, 26393880, 33282228
- MIR1269B: ExTRI2 (2 up, 0 down); PMID 27349221
- TRADD: ExTRI2 (2 up, 1 down); PMID 25123132, 11551959, 33194960
- BAK1: ExTRI2 (3 up, 0 down); PMID 17991745, 23140284
- MMP14 (matrix metallopeptidase 14): ExTRI2 (21 up, 3 down); PMID 11112697, 26464124, 20197385, 35809175, 15750784, 4291706, 27039805, 19303700 and 12 more
- DAPK3: ExTRI2; PMID 34822840
- USP28 (ubiquitin specific peptidase 28): ExTRI2; PMID 38076191
- PDLIM2: ExTRI2; PMID 34713769
- MEFV: ExTRI2; PMID 12147250
- INPP5F: ExTRI2; PMID 26908121
- KRT17: ExTRI2 (4 up, 1 down); PMID 10979895, 16357169, 9495317, 15608502
- RBM3: ExTRI2; PMID 33460967, 32972335
- F2RL1: ExTRI2; PMID 21871560
- PGP: ExTRI2 (34 up, 11 down); PMID 20813675, 29115482, 25478729, 27158936, 32203206, 33556581, 24530447, 29911380 and 32 more
- BAALC: ExTRI2; PMID 24736457
- PRL: ExTRI2 (2 up, 0 down); PMID 16254029, 12221085
- APP: ExTRI2 (36 up, 6 down); PMID 9361293, 20201822, 19422822, 10777610, 21738321, 22654105, 33958632, 12675907 and 29 more
- NOX1 (NADPH oxidase 1): ExTRI2 (15 up, 1 down); PMID 20457132, 23071493, 33757467, 28363602, 18817866, 14978110, 30009828, 23731528 and 4 more
- LDHA: ExTRI2; PMID 30528714, 32647171
- RBPJ: ExTRI2; PMID 24892805
- PMP22: ExTRI2; PMID 32174796
- LOX: ExTRI2 (5 up, 3 down); PMID 17201169, 26646068, 28878297, 19583806, 32446381, 19926394
- KDR: ExTRI2 (21 up, 4 down); PMID 16899768, 10864920, 10864919, 28793782, 23155052, 37964635, 22367785, 16872509 and 11 more
- PROX1: ExTRI2 (4 up, 0 down); PMID 19901262, 21166921, 27203545
- ASPN: ExTRI2; PMID 34379869
- IL1A: ExTRI2 (68 up, 5 down); PMID 8052854, 31354715, 20035721, 21440540, 8605359, 10402163, 20540695, 18199969 and 74 more
- PTN: ExTRI2; PMID 30497491
- PINK1: ExTRI2 (7 up, 0 down); PMID 30250007, 25108683, 28580603, 25987559
- PIM2: ExTRI2 (5 up, 0 down); PMID 35802648, 21475253, 11279141, 32273474, 15342391, 15548703
- CXCL12: ExTRI2 (24 up, 3 down); PMID 29909021, 20923761, 23311761, 23042611, 25043127, 24929539, 19502791, 31605122 and 16 more
- FGF16: ExTRI2 (4 up, 0 down); PMID 20097674
- STAT1: ExTRI2 (6 up, 1 down); PMID 15165826, 26834734, 12634403, 19723087, 16317104, 33658823, 15795279
- RASSF5: ExTRI2; PMID 32690868, 26986513
- MMP8: ExTRI2 (14 up, 0 down); PMID 36005758, 31279213, 26848572, 36608565, 28009484, 27050077, 36040233, 29071384 and 6 more
- WNT6 (Wnt family member 6): ExTRI2; PMID 24123681
- GHRHR: ExTRI2; PMID 32123064
- NOS1: ExTRI2 (10 up, 0 down); PMID 17250678, 17082483, 18508038, 23811396, 33722737, 32823226, 29858554, 29361881 and 1 more
- KCNT2: ExTRI2 (5 up, 0 down); PMID 26100633
- MYC: ExTRI2, NTNU Curated (91 up, 13 down); PMID 9596659, 36273585, 31972002, 23776433, 8698809, 24302614, 14689584, 36712528 and 165 more
- HIF1A: ExTRI2, TRRUST (120 up, 4 down); PMID 19414801, 18393939, 34229478, 19950212, 18432192, 15240510, 35365973, 23359428 and 95 more
- TLR9: ExTRI2 (18 up, 8 down); PMID 31966819, 20980631, 11972630, 15790521, 28288138, 26339055, 25194054, 11947920 and 11 more
- TMEM9B: ExTRI2; PMID 21740549
- LRRC59: ExTRI2; PMID 29351887
- LINC01410 (long independently transcribed non-coding RNA 1410): ExTRI2; PMID 29483646
- VEGFD: ExTRI2 (2 up, 0 down); PMID 18951870, 18941249
- MOB1A: ExTRI2; PMID 10409110
- CIITA: ExTRI2 (2 up, 0 down); PMID 21481937, 11675374, 21216962
- RPL6: ExTRI2 (4 up, 0 down); PMID 12031506
- ACIN1: ExTRI2; PMID 19615784
- PDGFRA: ExTRI2 (6 up, 0 down); PMID 19648113, 35365618, 20617572, 20583210
- GSTO1: ExTRI2; PMID 20435892
- CD38: ExTRI2 (14 up, 0 down); PMID 31035088, 17322278, 20736369, 35597525, 16571778, 22027397, 18341691, 22556157 and 8 more
- ZC3HAV1: ExTRI2; PMID 34274364
- BIRC5: ExTRI2 (14 up, 2 down); PMID 21219576, 28139689, 24804677, 15880597, 15729715, 16969492, 21325633, 16924232 and 15 more
- ITPR3: ExTRI2 (2 up, 2 down); PMID 30141207, 18032778
- EPO: ExTRI2 (2 up, 0 down); PMID 27449088
- CD55: ExTRI2 (11 up, 1 down); PMID 37249005, 23152895, 36741376, 14511240, 11564806, 22293503, 18579524
- FOXP3: ExTRI2 (36 up, 10 down); PMID 19701891, 22576743, 21508258, 20064449, 19845758, 35174623, 26163261, 28038358 and 27 more
- HLA-C (major histocompatibility complex, class I, C): ExTRI2; PMID 11312255, 1901405, 25889792, 18511806
- TRIM37 (tripartite motif containing 37): ExTRI2 (3 up, 0 down); PMID 32916597, 24357726, 35950370
- SMAD3: ExTRI2 (2 up, 0 down); PMID 23322721, 20520770
- CCNB1 (cyclin B1): ExTRI2 (12 up, 2 down); PMID 28341744, 11861406, 17409430, 17604336, 21901145, 25573280, 15517870, 28969015 and 10 more
- AKR1B1 (aldo-keto reductase family 1 member B): ExTRI2, TFactS (8 up, 0 down); PMID 14576180, 18588981, 18325349, 10075698, 15928807, 21355597
- SERPINB3: ExTRI2 (3 up, 0 down); PMID 33110054, 37503556
- STAT3: ExTRI2 (20 up, 5 down); PMID 28089769, 27128654, 31841993, 19728335, 23402362, 21467030, 20520770, 22586032 and 17 more
- IGLV2-8 (immunoglobulin lambda variable 2-8): ExTRI2; PMID 20616314
- YBX3: ExTRI2 (2 up, 0 down); PMID 27588122
- PML: ExTRI2 (2 up, 0 down); PMID 28515148
- TMSB4Y: ExTRI2 (3 up, 0 down); PMID 19500569
- PIK3CD: ExTRI2 (3 up, 0 down); PMID 34357463, 15501956, 36672142, 27182285
- GDF15: ExTRI2 (3 up, 0 down); PMID 26752615, 28891811, 15757899, 27771295
- CREBBP: ExTRI2; PMID 6799258
- CCL2: ExTRI2 (484 up, 24 down); PMID 16263740, 25057925, 18291098, 11473635, 31991021, 35785026, 28407300, 28065589 and 494 more
- NFKB2: ExTRI2 (8 up, 2 down); PMID 20811049, 7541912, 32698440, 18398488, 22290873, 22624040, 33658823, 19723087 and 9 more
- XRCC6: ExTRI2 (6 up, 0 down); PMID 12324457, 17031478, 31473257, 21908405
- LGALS3: ExTRI2 (24 up, 4 down); PMID 24650367, 10878445, 30402951, 26146960, 36982699, 10429136, 14961764, 25369297 and 10 more
- GRIN1: ExTRI2 (3 up, 0 down); PMID 14970236
- AGTRAP: ExTRI2 (4 up, 0 down); PMID 20554912, 24218433
- ARG2: ExTRI2; PMID 33483748
- NLRP2 (NLR family pyrin domain containing 2): ExTRI2 (4 up, 0 down); PMID 32283293, 18056399
- ITGB5: ExTRI2; PMID 30445996
- IL18RAP: ExTRI2; PMID 12684057
- TRPV5: ExTRI2 (2 up, 0 down); PMID 30063124
- GJB2 (gap junction protein beta 2): ExTRI2 (2 up, 0 down); PMID 30710344, 19047647
- IFIT3: ExTRI2 (3 up, 0 down); PMID 31681236, 23804715
- LAMTOR5: ExTRI2 (2 up, 0 down); PMID 22293503
- TRPM6: ExTRI2; PMID 27925186
- TMEM52B: ExTRI2; PMID 30987656
- PPP1R13L: ExTRI2 (3 up, 0 down); PMID 20600029
- COL11A2: ExTRI2 (3 up, 1 down); PMID 31703572, 22129539, 28108625, 27470347
- RAP1A: ExTRI2 (4 up, 0 down); PMID 29764501, 35288557
- KHSRP: ExTRI2; PMID 29728998
- ICAM3: ExTRI2; PMID 16792588, 19410630
- APOA4: ExTRI2; PMID 28821873
- DDIT4: ExTRI2 (2 up, 0 down); PMID 25359525, 34730176, 26296313, 17039268
- POU2F2: ExTRI2 (6 up, 0 down); PMID 9360945, 26361887, 23293002, 23241883, 16709832, 23989979, 18544347, 26019213 and 1 more
- LAMB2: ExTRI2; PMID 30597146
- DNMT1: ExTRI2 (9 up, 0 down); PMID 26848521, 25378232, 25015109, 24025864, 28318634, 27259275, 18083845, 23145775 and 3 more
- LYZ: ExTRI2 (3 up, 0 down); PMID 22724024, 23355332
- SEMA5B: ExTRI2; PMID 35727636
- TCF4 (transcription factor 4): ExTRI2; PMID 37185280
- IFNL3: ExTRI2, CytReg (5 up, 0 down); PMID 17785777, 36189352, 22685015, 24116050, 36448799, 34576716
- SRPK1: ExTRI2; PMID 34964567
- LAMA3: ExTRI2 (2 up, 0 down); PMID 38049664, 31154396
- VNN1 (vanin 1): ExTRI2 (2 up, 0 down); PMID 28316092, 21544513, 31323030
- MIR34A: ExTRI2 (7 up, 1 down); PMID 22292433, 29516639, 31130368, 29780367, 30718475, 23770291, 22496226, 27235866
- HTR1A: ExTRI2; PMID 12770951, 14651944
- SDCBP: ExTRI2; PMID 25505176
- IL23R: ExTRI2; PMID 29935220
- MAP3K11: ExTRI2; PMID 11494144
- ANGPTL4: ExTRI2 (3 up, 0 down); PMID 30518876, 35224159, 23443317
- LIF: ExTRI2 (7 up, 0 down); PMID 15358109, 35280694, 37737566, 15341921, 16143135, 10611258, 22894638
- KRT7: ExTRI2 (3 up, 0 down); PMID 31910722, 37954148, 26566868
- ODC1: ExTRI2 (3 up, 0 down); PMID 15240510, 33542926, 36061341, 22579641, 17234720
- MPST (mercaptopyruvate sulfurtransferase): ExTRI2; PMID 28877979
- ID1: ExTRI2 (5 up, 0 down); PMID 30090333, 37085918, 15064751, 29287202, 20682794
- TRPM4 (transient receptor potential cation channel subfamily M member 4): ExTRI2; PMID 29617457
- DKK4: ExTRI2; PMID 18508042
- BDKRB1: ExTRI2 (11 up, 0 down); PMID 9593764, 22092568, 29574744, 10614986, 12063295, 19661485
- SLC7A11: ExTRI2 (5 up, 1 down); PMID 34987700, 37765018, 38056575, 11136724, 36829052, 32194376
- MCM2: ExTRI2 (2 up, 0 down); PMID 33109220, 37658445
- MIR31: ExTRI2 (6 up, 1 down); PMID 37178508, 33655578, 29605672, 26138368, 29051494
- G0S2: ExTRI2; PMID 19706769
- GSTA1: ExTRI2; PMID 15090468
- PTPN11: ExTRI2 (4 up, 0 down); PMID 28460481, 28729690, 36766855
- YWHAZ (tyrosine 3-monooxygenase/tryptophan 5-monooxygenase activation protein zeta): ExTRI2 (2 up, 0 down); PMID 17409430, 12640121
- TTF1: ExTRI2 (2 up, 0 down); PMID 29407436, 30186235
- PLCG2: ExTRI2; PMID 12466973, 32646046
- MIR26B: ExTRI2; PMID 26371058
- SLC13A2: ExTRI2; PMID 22465384
- HOXC4: ExTRI2 (4 up, 0 down); PMID 23178148
- MIR181A1: ExTRI2 (2 up, 0 down); PMID 34483933, 29858071
- IRF8: ExTRI2; PMID 18316378
- ALDH1A2: ExTRI2; PMID 18495959, 29074539
- GAS7: ExTRI2 (2 up, 0 down); PMID 28895026
- GRM2 (glutamate metabotropic receptor 2): ExTRI2 (4 up, 0 down); PMID 16764720, 23670591
- RGS16 (regulator of G protein signaling 16): ExTRI2; PMID 11279141
- CNR2: ExTRI2 (2 up, 0 down); PMID 11483210, 25704169, 21525939
- GPR68: ExTRI2 (3 up, 0 down); PMID 25856770, 28174749
- METTL14: ExTRI2; PMID 37741915
- CD68: ExTRI2; PMID 37418784
- SPRY1: ExTRI2 (2 up, 1 down); PMID 20813052, 29228449, 27533779, 23469214
- KIT (KIT proto-oncogene, receptor tyrosine kinase): ExTRI2 (5 up, 3 down); PMID 24008320, 32809970, 30825668, 20385359, 38017299, 26587973, 17405917
- MAP1LC3A: ExTRI2 (2 up, 0 down); PMID 25239807, 19646415
- SDC4: ExTRI2 (8 up, 0 down); PMID 21949132, 16319082, 29101181, 10329676, 23576453, 18544535
- STS: ExTRI2 (4 up, 0 down); PMID 33391484, 31903272, 31338007
- RUNX3: ExTRI2 (3 up, 0 down); PMID 27793801, 26643317
- S100A6: ExTRI2 (7 up, 2 down); PMID 12859951, 18753141, 37670392, 18714402, 20111699, 22047608
- EDA: ExTRI2 (2 up, 0 down); PMID 31923415, 33594251
- ICOSLG: ExTRI2 (5 up, 0 down); PMID 33051240, 10549624, 15864782, 21768353, 34185422
- MET: ExTRI2 (3 up, 0 down); PMID 33989707, 12145210, 26108200, 16687076
- TLR8: ExTRI2; PMID 25919455, 32278547
- HSPD1: ExTRI2 (7 up, 0 down); PMID 19945465, 37997993, 34998273, 34453119, 33428903, 27460076
- TYMS: ExTRI2 (4 up, 0 down); PMID 26850372, 23429291
- GLI4: ExTRI2; PMID 35838496
- ELOVL7: ExTRI2; PMID 37251958
- PANX3: ExTRI2; PMID 24917574
- CXCL8: ExTRI2, TFactS, CytReg, DoRothEA_A (1426 up, 62 down); PMID 20100814, 15079071, 8413215, 21822313, 19064727, 28574503, 12505195, 16870149 and 1339 more
- SPI1: ExTRI2; PMID 19966852
- COQ7: ExTRI2; PMID 19390650
- HCAR2: ExTRI2 (2 up, 1 down); PMID 25320346, 29066482, 36235813
- WNT10A: ExTRI2 (2 up, 0 down); PMID 22451941, 19619491, 27144394, 11279141
- GLS: ExTRI2 (6 up, 0 down); PMID 37325614, 24122876, 24268627, 37434399, 23219172, 29515166, 20832749
- EIF2AK2: ExTRI2 (5 up, 0 down); PMID 22873641, 34274364, 26906558, 23946454, 10373514, 9029159
- IL11: ExTRI2 (4 up, 0 down); PMID 31299894, 27216153, 35692861, 18093851, 19913506, 12034042, 16143135, 33349663 and 2 more
- SESN2: ExTRI2; PMID 34765085
- ADRB2: ExTRI2 (2 up, 0 down); PMID 11597920
- SNAP23: ExTRI2; PMID 37086961
- ARID5A: ExTRI2; PMID 28168301, 31867000
- CCL1: ExTRI2 (6 up, 0 down); PMID 19302817, 8207245, 33808264, 36912612, 17900530, 9163346
- PENK: ExTRI2 (3 up, 0 down); PMID 11595755, 1990263
- SERPINE2: ExTRI2; PMID 16697375
- PLAG1: ExTRI2; PMID 20388792
- COL5A1: ExTRI2; PMID 34687046
- CRP: ExTRI2 (41 up, 2 down); PMID 12667216, 20119859, 16116232, 36946778, 30633345, 19398609, 17652082, 12867288 and 19 more
- GYS1: ExTRI2; PMID 37660913
- LCP2: ExTRI2; PMID 10574981
- MIRLET7A1: ExTRI2; PMID 24240124
- GUSB: ExTRI2 (3 up, 0 down); PMID 29188532
- NCR1: ExTRI2; PMID 19229052
- SAA3P: ExTRI2 (2 up, 0 down); PMID 7959007
- C9orf72: ExTRI2; PMID 29055436
- HSH2D (hematopoietic SH2 domain containing): ExTRI2; PMID 16547253
- ETS1: ExTRI2 (5 up, 0 down); PMID 23552426, 37087499, 32612120, 31396656, 32435511
- CCNB2: ExTRI2; PMID 17452529, 28969015
- CCL23 (C-C motif chemokine ligand 23): ExTRI2; PMID 17368823
- TGFB2: ExTRI2 (2 up, 1 down); PMID 31217334, 31608440, 17039268
- MTDH: ExTRI2 (7 up, 1 down); PMID 29505090, 31054476, 19740331, 28927747, 30227879, 24855648, 26683226, 28404980
- IL1RN: ExTRI2 (12 up, 0 down); PMID 20032313, 31865314, 17316994, 9727052, 12423202, 9185517, 16572457, 11342635 and 6 more
- TNFRSF11B: ExTRI2 (17 up, 3 down); PMID 10811631, 34358809, 17171649, 15013432, 19604388, 18000166, 25263088, 12221085 and 7 more
- SUSD2: ExTRI2; PMID 25280001
- HSPA1A: ExTRI2 (9 up, 0 down); PMID 20643136, 24041570, 15231513, 21757701, 30981428, 15810080, 33658823, 16806727 and 1 more
- CD34: ExTRI2; PMID 15294939
- CCL28: ExTRI2 (6 up, 0 down); PMID 15246961, 16581045, 31557129, 16290206, 16433680
- ROBO4: ExTRI2 (2 up, 0 down); PMID 32238717, 28381804
- ALDH1L2: ExTRI2; PMID 35597868
- FASN: ExTRI2; PMID 36096355, 25674239
- GSTK1 (glutathione S-transferase kappa 1): ExTRI2 (3 up, 0 down); PMID 25271104, 8770536, 18554678
- MIR3142HG (MIR3142 host gene): ExTRI2; PMID 30619270
- C3AR1: ExTRI2; PMID 35837068
- UST: ExTRI2; PMID 22135748
- RHOG: ExTRI2 (2 up, 0 down); PMID 31148579
- MMP10: ExTRI2 (2 up, 1 down); PMID 20064247, 24009192, 37441125
- TIMP1: ExTRI2 (22 up, 2 down); PMID 21098019, 31632276, 37269543, 30243070, 27353028, 30035371, 26824076, 17012236 and 21 more
- CLDN7: ExTRI2 (4 up, 0 down); PMID 20077120, 32093310
- FFAR2: ExTRI2; PMID 25298143
- B3GAT2: ExTRI2; PMID 15090468
- PRDX5: ExTRI2; PMID 25748490
- DNMT3A: ExTRI2; PMID 29320732
- TP53BP1: ExTRI2; PMID 17039268
- SCGB1A1: ExTRI2; PMID 12794158
- COL1A2: ExTRI2 (4 up, 4 down); PMID 14722113, 10201951, 14603527, 12393755, 29927450, 38059912, 12393033, 17538965 and 1 more
- S100P: ExTRI2 (2 up, 0 down); PMID 27784747
- PSMB5: ExTRI2; PMID 36915576
- EZH1: ExTRI2; PMID 36005299, 30228822
- TWIST2: ExTRI2; PMID 28270406
- BECN1: ExTRI2 (19 up, 3 down); PMID 21567392, 25239807, 25895124, 19289499, 37442494, 22899934, 34439521, 30430397 and 17 more
- RELA: ExTRI2; PMID 18025196
- CUL5: ExTRI2; PMID 28983072
- SLFN12: ExTRI2 (3 up, 0 down); PMID 17434208, 37215993
- ADORA2A: ExTRI2 (8 up, 0 down); PMID 17869311, 17082635, 24124453, 19477908, 33233484, 23328845, 16022683
- CXCR5: ExTRI2 (7 up, 0 down); PMID 32802892, 9786883, 35273149, 24732574, 25786345, 27909439
- MIR182: ExTRI2 (4 up, 0 down); PMID 25906011, 28122586
- NOS2: ExTRI2 (1247 up, 64 down); PMID 11506818, 22417974, 24744158, 23812491, 12553036, 27351326, 35597525, 26497740 and 1140 more
- IL33: ExTRI2 (37 up, 0 down); PMID 29540860, 27060290, 29095435, 37333018, 27703303, 37403020, 30682073, 20405148 and 29 more
- ADM (adrenomedullin): ExTRI2; PMID 16533170
- MARCKS: ExTRI2; PMID 11483670
- EGR1 (early growth response 1): ExTRI2 (18 up, 2 down); PMID 17967787, 28881635, 31489800, 25553923, 10399797, 15616591, 21983014, 17257596 and 8 more
- CFB: ExTRI2 (7 up, 0 down); PMID 2174104, 26984954, 19273909, 29759145, 20413727, 22526919, 26889043
- SCN10A: ExTRI2 (2 up, 0 down); PMID 29545351, 36232927
- CTCF: ExTRI2 (2 up, 1 down); PMID 24393203, 17583694, 23843455, 20110362, 21912613
- MTOR: ExTRI2 (5 up, 1 down); PMID 16857678, 26771918, 19435890, 32771559, 33289098, 34547324, 29367109
- EPHA4: ExTRI2; PMID 36866759, 25190507
- IFNAR2: ExTRI2; PMID 37490192, 12221085
- PRMT5: ExTRI2 (8 up, 0 down); PMID 28087667, 30941147, 31123343, 38156384, 34345285
- ITGB3 (integrin subunit beta 3): ExTRI2 (6 up, 0 down); PMID 16293568, 24647813, 16370314, 25979232, 11891271, 35625673, 36446766
- TP53: ExTRI2 (80 up, 29 down); PMID 8698809, 12091386, 21239614, 27432655, 11783085, 11032029, 22859938, 10348347 and 90 more
- CCL11: ExTRI2 (37 up, 3 down); PMID 16428072, 15972682, 10586089, 18714023, 11076795, 35614068, 23562811, 12854631 and 29 more
- MMP3: ExTRI2 (71 up, 7 down); PMID 15003528, 19275880, 22529935, 23417988, 24984269, 29274624, 20188714, 25494317 and 67 more
